EC 3.4.16.2: lysosomal Pro-Xaa carboxypeptidase

Other names: angiotensinase C; lysosomal carboxypeptidase C; lysosomal Pro-X carboxypeptidase; proline carboxypeptidase; prolyl carboxypeptidase
Class: Hydrolases (EC 3.-.-.-) > Acting on peptide bonds (peptidases) (EC 3.4.-.-) > Serine-type carboxypeptidases (EC 3.4.16.-)
Reaction catalysed:
- Cleavage of a -Pro-|-Xaa bond to release a C-terminal amino acid
Comments:
- A lysosomal peptidase active at acidic pH that inactivates angiotensin II.
- Inhibited by diisopropyl fluorophosphate.
- Belongs to peptidase family S28.
- Formerly EC 3.4.12.4.

Swiss-Prot proteins (4 in 4 organisms):
- Bos taurus (Bovine): PRCP (Q2TA14)
- Homo sapiens (Human): PRCP (P42785)
- Mus musculus (Mouse): Prcp (Q7TMR0)
- Pongo abelii (Sumatran orangutan) (Pongo pygmaeus abelii): PRCP (Q5RBU7)
